ErbB receptor signaling and regulation
The epidermal growth factor receptor family: Biology driving targeted therapeutics. M. J. Wieduwilt, et al. Cell Mol Life Sci. ;65(10):1566-1584. PMC3060045, F2

ErbB receptor signaling and regulation. (A) Receptor activation. Activation of ErbB receptors by ligand occurs through paracrine and autocrine mechanisms. Ligands are membrane bound until processing by ADAM family metalloproteinases. Stimulation of ADAM metalloproteinase activity may come through activation of Frizzled by Wnt1 or Wnt5a or through activation of G protein-coupled receptors by ligands such as thrombin, endothelin, and lysophosphatidic acid. Alternatively, G protein-coupled receptor activation activates the soluble tyrosine kinase Src, which can phosphorylate EGFR. Activation of growth hormone receptors activates Jak2, which is able to phosphorylating EGFR as well. (B) Signal transduction to nucleus. Activation of ErbB receptors leads to activation of Ras/MAPK. PI(3)K/Akt, PLCγ/PKC, and STAT pathways. Tyrosine phosphorylated ErbB receptors bind adaptors such as Shc and Grb2 leading to Sos recruitment and Ras/MAPK pathway activation. EGFR requires the docking protein Gab-1 for activation of the PI(3)K/Akt pathway. Other ErbB receptors do not require Gab-1. Receptors themselves may also translocate to the nucleus to influence gene transcription. EGFR has a defined nuclear localization signal and interacts with importin-β in its transit to the nucleus. The cytosolic s80/E4ICD, the product of proteolytic release of the intracellular tyrosine kinase, translocates to the nucleus and has been shown to directly influence gene transcription. (C) Regulation of ErbB2 by HSP90. HSP90 stabilizes ErbB2 at the cell membrane and prevents unregulated heterodimer formation with other ErbBs such as the ‘kinase dead’ ErbB3. HSP90 also prevents degradation of ErbB2. (D) Sequential proteolysis of ErbB4. Two-step proteolysis of ErbB4 in the extracellular juxtamembrane region by TACE/ADAM17 followed by cleavage in the transmembrane domain by presenilin/γ-secretase liberates the intracellular portion of ErbB4 (s80/E4ICD), which can act as a nuclear chaperone for molecules such as YAP-1 and STAT5A. The WW-domain containing protein WWOX sequesters s80/E4ICD in the cytosol. (E) Ligand binding and dimerization of EGFR stimulates receptor endocytosis involving EPS15, which is inhibited by Parkin. The E3-ubiquitin ligase Cbl binds to phosphorylated EGFR leading to ubiquitinylation (Ub) and lysosomal targeting. Both de-ubiquitinated, ligand-free EGFR and EGFR/ErbB2 heterodimers preferentially recycle to the cell surface.

Possible Homo sapiens genes, matched automatically to the figure's text: EGFR, ERBB2, EGF, ERBB4, TGFA, GAB1, GRB2, SHE, SRC, JAK2, EPS15, WWOX
